CellML model, repository ModelEngineering/ExplorerSB: Mechanism for the universal pattern of activity in developing neuronal networks

Publication: PMID 20164396

This CellML model runs in PCEnv, OpenCell and COR, and the units are consistent throughout. This is the mean field model with synaptic depression, and is only one of the five models described in the paper. However, the others describe networks of 100 linked cells, which is a simulation not inside the current scope of CellML. This model also features elements unsuitable to CellML, the variable "noise" is defined as an array of values around zero with a normal distribution, but it is simply set to zero for this simulation. This model comes close to reproducing figures 7A and 7B, although the slight oscillation in these figures arising from the variable "noise" is not present.
ABSTRACT: Spontaneous episodic activity is a fundamental mode of operation of developing networks. Surprisingly, the duration of an episode of activity correlates with the length of the silent interval that precedes it, but not with the interval that follows. Here we use a modeling approach to explain this characteristic but so far unexplained feature of developing networks. Because the correlation pattern is observed in networks with different structures and components, a satisfactory model needs to generate the right pattern of activity regardless of the details of network architecture or individual cell properties. We thus developed simple models incorporating excitatory coupling between heterogeneous neurons and activity-dependent synaptic depression. These models robustly generated episodic activity with the correct correlation pattern. The correlation pattern resulted from episodes being triggered at random levels of recovery from depression while they terminated around the same level of depression. To explain this fundamental difference between episode onset and termination, we then used a mean field model, where only average activity and average level of recovery from synaptic depression are considered. In this model, episode onset is highly sensitive to inputs. Thus, noise resulting from random coincidences in the spike times of individual neurons led to the high variability at episode onset and to the observed correlation pattern. This work further demonstrates that networks with widely different architectures, different cell types and different functions, all operate according to the same general mechanism early in their development.
The original paper reference is cited below:
Mechanism for the universal pattern of activity in developing neuronal networks, Joel Tabak, Michael Mascagni, Richard Bertram, 2010, Journal of Neurophysiology, volume 103, 2208-2221. PubMed ID: 20164396

Component a
  values: a = 0.1, w = 0.8, ka = -0.05, th0 = 0.17, n = 0.01, wi = 0
  noise = n * wi
  ainf = 1 / (1 + exp((w * s * a - th0) / ka))
  d(a)/dtime = (ainf - a + noise) / 1
Component s
  values: s = 0.3, taus = 250 second, ks = 0.05, ths = 0.2
  sinf = 1 / (1 + exp((a - ths) / ks))
  d(s)/dtime = (sinf - s) / taus